Tetrahydrofolate interconversion in Yersinia pseudotuberculosis serotype I (strain IP32953)

Class: One-carbon metabolism

Member: Bifunctional protein FolD, gene folD (YPTB1037), UniProt Q66DK7, EC 1.5.1.5, 3.5.4.9
  (6R)-5,10-methylene-5,6,7,8-tetrahydrofolate + NADP(+) = (6R)-5,10-methenyltetrahydrofolate + NADPH [RHEA:22812]
  (6R)-5,10-methenyltetrahydrofolate + H2O = (6R)-10-formyltetrahydrofolate + H(+) [RHEA:23700]
  Evidence for the pathway: by sequence model
Member: Serine hydroxymethyltransferase, gene glyA (YPTB2869), UniProt Q667X1, EC 2.1.2.1
  (6R)-5,10-methylene-5,6,7,8-tetrahydrofolate + glycine + H2O = (6S)-5,6,7,8-tetrahydrofolate + L-serine [RHEA:15481]
  Cofactors: pyridoxal 5'-phosphate
  Location: Cytoplasm
  Evidence for the pathway: by sequence model
